A biochemical reaction

Equation:
5-Hydroxykynurenine + 2-Oxo acid <=> 4-(2-Amino-5-hydroxyphenyl)-2,4-dioxobutanoate + Amino acid

Compounds:
Amino acid (C00045, C2H4NO2R)
2-Oxo acid (C00161, C2HO3R)
5-Hydroxykynurenine (C05651, C10H12N2O4)
4-(2-Amino-5-hydroxyphenyl)-2,4-dioxobutanoate (C05652, C10H9NO5)

Substrate-product pairs:
5-Hydroxykynurenine / 4-(2-Amino-5-hydroxyphenyl)-2,4-dioxobutanoate (RC00006)
Amino acid / 2-Oxo acid (RC00025)

Pathways:
Tryptophan metabolism (map00380)

The reaction described above: 5-hydroxykynurenine:2-oxoglutarate aminotransferase
KEGG reaction R04913

Enzymes:
(EC 2.6.1.-)
